MNXR110656: cis-1,2-dihydronaphthalene-1,2-diol:NAD+ 1,2-oxidoreductase

Reaction: NADH + H(+) + 1,2-Dihydroxy-7-hydroxymethylnaphthalene = cis-1,2-Dihydroxy-1,2-dihydro-7-hydroxymethylnaphthalene + NAD(+)
Mass and charge balanced.
EC numbers: 1.3.1.29 (cis-1,2-dihydro-1,2-dihydroxynaphthalene dehydrogenase)

The same reaction in each source database:
- KEGG R06931 (cis-1,2-dihydronaphthalene-1,2-diol:NAD+ 1,2-oxidoreductase): cis-1,2-Dihydroxy-1,2-dihydro-7-hydroxymethylnaphthalene + NAD+ <=> 1,2-Dihydroxy-7-hydroxymethylnaphthalene + NADH + H+
- ModelSEED rxn04740 (cis-1,2-dihydronaphthalene-1,2-diol:NAD+ 1,2-oxidoreductase; R06931): NAD + cis-1,2-Dihydroxy-1,2-dihydro-7-hydroxymethylnaphthalene = NADH + H+ + 1,2-Dihydroxy-7-hydroxymethylnaphthalene
